flavanone 4-reductase
Rhea reaction RHEA:11228

Enzyme classification: EC 1.1.1.234, flavanone 4-reductase
Equation: (2S)-flavan-4-ol + NADP(+) = (2S)-flavanone + NADPH + H(+)
Left side:
- (2S)-flavan-4-ol: CHEBI:15605; formula C15H14O2, charge 0; SMILES OC1C[C@@H](c2ccccc2)Oc2ccccc21
- NADP(+) [NADP(3−)]: CHEBI:58349; formula C21H25N7O17P3, charge -3; SMILES NC(=O)c1ccc[n+]([C@@H]2O[C@H](COP(=O)([O-])OP(=O)([O-])OC[C@H]3O[C@@H](n4cnc5c(N)ncnc54)[C@H](OP(=O)([O-])[O-])[C@@H]3O)[C@@H](O)[C@H]2O)c1
Right side:
- (2S)-flavanone: CHEBI:15606; formula C15H12O2, charge 0; SMILES O=C1C[C@@H](c2ccccc2)Oc2ccccc21
- NADPH [NADPH(4−)]: CHEBI:57783; formula C21H26N7O17P3, charge -4; SMILES NC(=O)C1=CN([C@@H]2O[C@H](COP(=O)([O-])OP(=O)([O-])OC[C@H]3O[C@@H](n4cnc5c(N)ncnc54)[C@H](OP(=O)([O-])[O-])[C@@H]3O)[C@@H](O)[C@H]2O)C=CC1
- H(+) [hydron]: CHEBI:15378; formula H, charge 1; SMILES [H+]
Reaction SMILES (left to right): OC1C[C@@H](C2=CC=CC=C2)OC2=C1C=CC=C2.NC(=O)C1=CC=C[N+]([C@@H]2O[C@H](COP(=O)([O-])OP(=O)([O-])OC[C@H]3O[C@@H](N4C=NC5=C4N=CN=C5N)[C@H](OP(=O)([O-])[O-])[C@@H]3O)[C@@H](O)[C@H]2O)=C1>>O=C1C[C@@H](C2=CC=CC=C2)OC2=C1C=CC=C2.NC(=O)C1=CN([C@@H]2O[C@H](COP(=O)([O-])OP(=O)([O-])OC[C@H]3O[C@@H](N4C=NC5=C4N=CN=C5N)[C@H](OP(=O)([O-])[O-])[C@@H]3O)[C@@H](O)[C@H]2O)C=CC1.[H+]
Status: approved, chemically balanced.
Gene Ontology function: GO:0047890 flavanone 4-reductase activity
Cross-references: MetaCyc FLAVANONE-4-REDUCTASE-RXN; KEGG R03827

Enzymes curated in Swiss-Prot (13 proteins, 13 organisms):
- Malus domestica (Apple) (Pyrus malus): DFR, Bifunctional dihydroflavonol 4-reductase/flavanone 4-reductase (Q9XES5; experimental; PMID:12667486)
- Pyrus communis (Pear) (Pyrus domestica): DFR, Bifunctional dihydroflavonol 4-reductase/flavanone 4-reductase (Q84KP0; experimental; PMID:12667486)
- Antirrhinum majus (Garden snapdragon): DFRA, Dihydroflavonol 4-reductase (P14721; by similarity)
- Arabidopsis thaliana (Mouse-ear cress): DFRA, Dihydroflavonol 4-reductase (P51102; by similarity)
- Callistephus chinensis (China aster) (Callistemma chinense): F, Dihydroflavonol 4-reductase (P51103; by similarity)
- Dianthus caryophyllus (Carnation) (Clove pink): A, Dihydroflavonol 4-reductase (P51104; by similarity)
- Gerbera hybrida (Daisy): DFR, Dihydroflavonol 4-reductase (P51105; by similarity)
- Hordeum vulgare (Barley): ANT18, Dihydroflavonol 4-reductase (P51106; by similarity)
- Medicago sativa (Alfalfa): DFR1, Dihydroflavonol 4-reductase (P51109; by similarity)
- Petunia hybrida (Petunia): DFRA, Dihydroflavonol 4-reductase (P14720; by similarity)
- Solanum lycopersicum (Tomato) (Lycopersicon esculentum): Dihydroflavonol 4-reductase (P51107; by similarity)
- Vitis vinifera (Grape): DFR, Dihydroflavonol 4-reductase (P51110; by similarity)
- Zea mays (Maize): A1, Dihydroflavonol 4-reductase (P51108; by similarity)

Literature: PMID:12667486
